MNXR203103: reaction in the MetaNetX namespace

Reaction: UDP (MNXM1102128) + (E)-4-O-(beta-D-glucuronosyl)-ferulate (MNXM1371066) + H(+) (MNXM1) = UDP-alpha-D-glucuronate (MNXM1104890) + (E)-ferulate (MNXM573)
Mass and charge balanced.
Compounds:
- UDP (MNXM1102128; chebi:58223), C9H11N2O12P2, charge -3, SMILES O=C1C=CN([C@@H]2O[C@H](COP(=O)([O-])OP(=O)([O-])[O-])[C@@H](O)[C@H]2O)C(=O)N1
- (E)-4-O-(beta-D-glucuronosyl)-ferulate (MNXM1371066; chebi:231331), C16H16O10, charge -2, SMILES COC1=CC(/C=C/C(=O)[O-])=CC=C1O[C@@H]1O[C@H](C(=O)[O-])[C@@H](O)[C@H](O)[C@H]1O
- H(+) (MNXM1; mnx:PROTON), H, charge 1, SMILES [H+]
- UDP-alpha-D-glucuronate (MNXM1104890; chebi:58052), C15H19N2O18P2, charge -3, SMILES O=C1C=CN([C@@H]2O[C@H](COP(=O)([O-])OP(=O)([O-])O[C@H]3O[C@H](C(=O)[O-])[C@@H](O)[C@H](O)[C@H]3O)[C@@H](O)[C@H]2O)C(=O)N1
- (E)-ferulate (MNXM573; chebi:29749), C10H9O4, charge -1, SMILES COC1=CC(/C=C/C(=O)[O-])=CC=C1O

The same reaction in each source database:
- Rhea 79951: (E)-ferulate + UDP-alpha-D-glucuronate = (E)-4-O-(beta-D-glucuronosyl)-ferulate + UDP + H(+)
